Pathway figure: TGFB and ROS interplay
Paper: Transforming Growth Factor-Beta and Oxidative Stress Interplay: Implications in Tumorigenesis and Cancer Progression. Jelena Krstić, et al. Oxid Med Cell Longev. 2015;2015:654594. PMC4452864, F2
Automatic matches of the figure's words to Homo sapiens gene names (unchecked): FURIN, LAP, 107966124, NOX4
Automatic matches of the figure's words to Mus musculus gene names (unchecked): Furin, Mp, 107966128, Nox4

Caption: TGF-β and ROS interplay. TGF-β is synthesized as an inactive precursor protein. The signal peptide (SP), which leads the TGF-β precursor protein through its secretory pathway, is cleaved during the transit through the rough endoplasmic reticulum (RER), this way forming a protein homodimer. Its cleavage by furin convertase produces the small latent complex (SLC) in which mature TGF-β remains noncovalently bound to latency-associated peptide (LAP). Next, SLC by covalent binding to latent TGF-β binding protein (LTBP) produces the large latent complex (LLC). Finally, LLC is secreted and stored in the extracellular matrix for subsequent activation. The increased levels of ROS induce the release and bioavailability of TGF-β from the LLC through the oxidative modification of LAP. Active TGF-β by binding to its cell surface receptors induces the activation of downstream pathways, which further regulate ROS production by both NOX activation and increased NOX expression or by downregulation of antioxidative proteins expression. In addition, increased ROS production may directly induce TGF-β expression.
